BRIP1 (BRCA1 interacting DNA helicase 1)
Homo sapiens, TRRUST v2

Content: regulatory links found by sentence-based text mining and checked by hand

Targets, direction not stated (2):
- BARD1 (BRCA1 associated RING domain 1): PMID 20451671
- MLH1 (mutL homolog 1): PMID 24351291
